Tetramisole hydrochloride
KEGG compound C11337
Also called: (+/-)-Tetramisole hydrochloride

## Properties
  Formula: C11H12N2S. HCl
  Exact mass: 240.0488
  Mol weight: 240.75

## Comment
  Same as: D06091

## Cross-references
  CAS: 5086-74-8
  PubChem: 13512
  ChEBI: 9496
  NIKKAJI: J388.834G
